EC 4.2.3.30: ent-pimara-8(14),15-diene synthase (BRENDA)
Reaction: ent-copalyl diphosphate = ent-pimara-8(14),15-diene + diphosphate
Class: Lyases > Carbon-oxygen lyases > Acting on phosphates
Synonyms: OsKS5
BRENDA pathways: diterpene phytoalexins precursors biosynthesis
KEGG pathways: Biosynthesis of secondary metabolites; Diterpenoid biosynthesis
MetaCyc pathways: diterpene phytoalexins precursors biosynthesis

Protein in Oryza sativa Japonica Group: KSL5 (Q6Z5J6) [Jia 2017, Toyomasu 2016]; studied in [Jia 2016]
Natural substrates and products in Oryza sativa Japonica Group: ent-copalyl diphosphate -> ent-pimara-8(14),15-diene + diphosphate [Jia 2017, Toyomasu 2016]; ent-copalyl diphosphate -> ent-pimara-8(14),15-diene + diphosphate (activity of the mutant I664T of kaurene synthase, EC 4.2.3.19) [Jia 2016]
Substrates and products in Oryza sativa Japonica Group: GC-MS reaction product analysis. The distinct function of two alleles of a KSL from rice, OsKSL5i and OsKSLj, identifies a single residue switch with a profound effect on not only OsKSL5 product outcome but also that of land plant KSs more broadly, specifically, replacement of a key isoleucine with threonine, which interrupts formation of the tetracyclic ent-isokaurene at the tricyclic stage, leading to production of ent-pimaradiene instead [Jia 2017]; the OsKSL5 mutant I664A produces almost exclusively ent-pimara-8(14),15-diene, it also produces low amounts of ent-copalol, the dephosphorylated derivative of ent-copalyl diphosphate [Jia 2016]
Metals and ions in Oryza sativa Japonica Group: Mg2+ (required) [Jia 2017, Toyomasu 2016]
Function in Oryza sativa Japonica Group: evolution (in the plant kingdom, where the labdane-related diterpenoids (LRDs) are predominantly found, the class I and II diterpene cyclases seem to have most directly evolved via gene duplication and neofunctionalization of the ent-kaurene synthases (KSs) required in all vascular plants for gibberellin hormone biosynthesis. Accordingly, these enzymes are often termed KS-like (KSL) and form a distinct subfamily within the plant terpene synthase family. Like class I terpene synthases more generally, the KS(L)s carry out catalysis in a highly conserved alpha-helical bundle domain that contains two signature motifs. These DDxxD and NDxx(S/T)xxxE sequences are involved in ligation of a trinuclear Mg2+ cluster to promote substrate binding and the subsequent initiating ionization of the allylic diphosphate ester bond. Ile664 is conserved across all the known plant KSs, and substitution of Thr is found to similarly alter product outcome with the KS from not only rice (OsKS) but also the eudicot Arabidopsis thaliana (AtKS), leading to predominant production of ent-pimara-8(14),15-diene rather than ent-kaur-16-ene. OsKSL5 belongs to an early diverging KSL lineage within monocots and is relatively distantly related to any KSs) [Jia 2017]; malfunction (substitution of Ile for the Thr found at this position in OsKSL5j does not lead to complete specificity for production of ent-isokaur-15-ene, as the resulting OsKSL5j:T664I also produces small amounts of ent-kaur-16-ene, along with more substantial amounts of ent-atiserene, resulting from alternative rearrangement of the ent-beyeran-12-yl+ intermediate formed by the second cyclization step) [Jia 2017]; conserved residues at positions 661 (secondary) and 664 (primary) are responsible for substrate specificity. Two functionally distinct alleles of Oryza sativa OsKSL5, which react with ent-copalyl diphosphate (ent-copalyl diphosphate), with that from subspecies japonica (OsKSL5j) producing ent-pimara-8(14),15-diene and that from subspecies indica (OsKSL5i) producing ent-(iso)kaur-15-ene instead [Jia 2017]; evolution (enzymes KSLs belong to the type A/class I terpene synthase family. The KSL5 members are clearly divided into two clades, representing japonica and indica groups. The KS responsible for gibberellin biosynthesis in a putative common ancestor, and OsKS1, which produces the tetracyclic ent-kaurene, has Ile as the corresponding key amino acid. Thus, it is suggested that substitution from Ile664 to Thr664 in KSL5 occurred before the onset of cultivation in the putative japonica ancestor. The OsKSL5 sequence is similar to the OsKSL6 sequence (89% identity), and it is therefore likely that the two KSL genes were generated through relatively recent duplication. The substitution in KSL5 probably occurred after duplication of the ancestral gene) [Toyomasu 2016]
Function in Oryza sativa Japonica Group: physiological function (the KSL5 members are clearly divided into two clades, representing japonica and indica groups, the 664th amino acids of OsKSL5j and OsKSL5i are Thr and Ile leading to different activity and production of ent-isokeurene synthase (EC 4.2.3.103) or ent-pimara-8(14),15-diene (EC 4.2.3.30)) [Toyomasu 2016]
Localisation in Oryza sativa Japonica Group: chloroplast (the enzyme contains an N-terminal transit peptide sequence) [Jia 2017]
Source tissue in Oryza sativa Japonica Group: leaf [Jia 2017, Toyomasu 2016]
Variants in Oryza sativa Japonica Group: of the three differences in active site residues between the orthologous OsKSL5j and OsKSL5i, switching the Ile at position 664 in OsKSL5i to the Thr found in OsKSL5j is sufficient to short circuit the production of ent-isokaurene, as OsKSL5i:I664T specifically produces ent-pimara-8(14),15-diene instead. But the reciprocal residue switch leads to production of a mixture of tetracycles ent-isokaurene, ent-kaurene, and ent-atiserene (i.e. by OsKSL5j:T664I), rather than the almost exclusive production of ent-isokaurene observed with OsKSL5i [Jia 2017]; T664I (site-directed mutagenesis, the OsKSL5j:T664I mutant produces only ent-pimara-8(14),15-diene) [Jia 2017]; T664I/L661V (site-directed mutagenesis, the addition of L661Vto mutation T664I leads to much more specific production of ent-isokaurene, the product outcome mediated by this OsKSL5j:L661V/T664I double residue switch mutant is essentially identical to that mediated by OsKSL5i) [Jia 2017]; T664I/V718I (site-directed mutagenesis, the addition of V718I to mutation T664I does not further alter product outcome) [Jia 2017]
Cloning in Oryza sativa Japonica Group: sequence comparisons and phylogenetic analysis and tree [Jia 2017]; gene KSL5j, sequence comparisons and phylogenetic analysis and tree [Toyomasu 2016]; gene OsKSL5j, sequence comparisons and phylogenetic analysis and tree [Jia 2016]
Names used in Oryza sativa Japonica Group: kaurene synthase-like enzyme 5 [Jia 2017]; KS-like 5j [Jia 2017]; OsKSL5j [Jia 2017, Toyomasu 2016]; ent-kaurene synthase-like 5 (UniProt) [Toyomasu 2016]; KSL5 [Toyomasu 2016]

Protein in Aspergillus nidulans: pbcA (Q5BCY6) (pbcA (Q5BCY6): i.e. Emericella nidulans) [Bromann 2016]
Natural substrates and products in Aspergillus nidulans: ent-copalyl diphosphate -> ent-pimara-8(14),15-diene + diphosphate [Bromann 2016]
Substrates and products in Aspergillus nidulans: GC/MS analysis of enzyme products [Bromann 2016]
Metals and ions in Aspergillus nidulans: Mg2+ (required) [Bromann 2016]
Expression in Aspergillus nidulans: up-regulated (wild-type Aspergillus nidulans strain overexpressing the cluster-specific transcription factor, pbcR, shows upregulation of the cluster genes leading to ent-pimara-8(14),15-diene production in Aspergillus nidulans and 11.7fold increased expression of gene ANIA_01594) [Bromann 2016]
Source tissue in Aspergillus nidulans: leaf [Bromann 2016]
Cloning in Aspergillus nidulans: gene AN1594, the AN1594 overexpression strain A772 oe:AN1594 is created by placing AN1594 under the control of the constitutively active gpdA promoter in Aspergillus nidulans strain A772, quantitative RT-PCR enzyme expression analysis [Bromann 2016]
Names used in Aspergillus nidulans: AN1594 (locus name) [Bromann 2016]; ANIA_01594 (gene name, UniProt) [Bromann 2016]; ent-pimara-8(14),15-diene synthase [Bromann 2016]; pbcA [Bromann 2016]; PD synthase [Bromann 2016]

Protein in Oryza rufipogon: cv. W0106 [Toyomasu 2016]
Natural substrates and products in Oryza rufipogon: ent-copalyl diphosphate -> ent-pimara-8(14),15-diene + diphosphate [Toyomasu 2016]
Metals and ions in Oryza rufipogon: Mg2+ (required) [Toyomasu 2016]
Function in Oryza rufipogon: evolution (enzymes KSLs belong to the type A/class I terpene synthase family) [Toyomasu 2016]; physiological function (recombinant OrKSL5 converts ent-CDP to ent-pimara-8(14),15-diene (EC 4.2.3.30), whereas OrKSL5ind, OrKSL6 and OrKSL6ind all convert ent-CDP to ent-isokaurene (EC 4.2.3.103). The 664th amino acids of OrKSL5 and OrKSL5ind are Thr and Ile, respectively, as is the case for Oryza sativa OsKSL5 and OsKSL5ind) [Toyomasu 2016]
Source tissue in Oryza rufipogon: leaf [Toyomasu 2016]
Cloning in Oryza rufipogon: gene KSL5, sequence comparisons and phylogenetic analysis and tree [Toyomasu 2016]
Names used in Oryza rufipogon: KSL5 [Toyomasu 2016]; OrKSL5 [Toyomasu 2016]

Protein in Oryza sativa: KSL5 (Q6Z5J6) (ent-kaurene synthase like 5, fragment; L. cv. Nipponbare) [Kanno 2006]
Substrates and products in Oryza sativa: ent-copalyl diphosphate -> ent-pimara-8(14),15-diene + diphosphate [Kanno 2006]
Source tissue in Oryza sativa: leaf (no change in transcript level of OsKS5 after UV irradiation) [Kanno 2006]
Cloning in Oryza sativa: truncated coding region of OsKS5 is subcloned into the pGEX4T-3- bacterial expression vector, expression in Escherichia coli [Kanno 2006]
Purification in Oryza sativa: recombinant enzyme [Kanno 2006]
Names used in Oryza sativa: OsKS5 [Kanno 2006]

Protein in Aspergillus nidulans A4: pbcA (Q5BCY6) [Bromann 2016]
Natural substrates and products in Aspergillus nidulans A4: ent-copalyl diphosphate -> ent-pimara-8(14),15-diene + diphosphate [Bromann 2016]
Substrates and products in Aspergillus nidulans A4: GC/MS analysis of enzyme products [Bromann 2016]

Protein in Aspergillus nidulans FGSC A4 / ATCC 38163 / CBS 112.46 / NRRL 194 / M139: pbcA (Q5BCY6) (i.e. Emericella nidulans) [Bromann 2016]
Natural substrates and products in Aspergillus nidulans FGSC A4 / ATCC 38163 / CBS 112.46 / NRRL 194 / M139: ent-copalyl diphosphate -> ent-pimara-8(14),15-diene + diphosphate [Bromann 2016]
Substrates and products in Aspergillus nidulans FGSC A4 / ATCC 38163 / CBS 112.46 / NRRL 194 / M139: GC/MS analysis of enzyme products [Bromann 2016]

Protein in Marchantia polymorpha: studied in [Jia 2016]
Natural substrates and products in Marchantia polymorpha: ent-copalyl diphosphate -> ent-pimara-8(14),15-diene + diphosphate (activity of the mutant I645T of kaurene synthase, EC 4.2.3.19) [Jia 2016]
Substrates and products in Marchantia polymorpha: the mutant MpKS:I645T produces almost entirely ent-pimara-8(14),15-diene [Jia 2016]

Protein in Physcomitrium patens: studied in [Jia 2016]
Natural substrates and products in Physcomitrium patens: ent-copalyl diphosphate -> ent-pimara-8(14),15-diene + diphosphate (activity of the mutant I741T of kaurene synthase, EC 4.2.3.19) [Jia 2016]
Substrates and products in Physcomitrium patens: the mutant PpCPS/KS:I741T produces almost entirely ent-pimara-8(14),15-diene [Jia 2016]

References:
[Kanno 2006] Kanno, Y.; Otomo, K.; Kenmoku, H.; Mitsuhashi, W.; Yamane, H.; Oikawa, H.; Toshima, H.; Matsuoka, M.; Sassa, T.; Toyomasu, T. Characterization of a rice gene family encoding type-A diterpene cyclases (2006), Biosci. Biotechnol. Biochem., 70, 1702-1710.
[Jia 2017] Jia, M.; Zhou, K.; Tufts, S.; Schulte, S.; Peters, R.J. A pair of residues that interactively affect diterpene synthase product outcome (2017), ACS Chem. Biol., 12, 862-867 .
[Bromann 2016] Bromann, K.; Toivari, M.; Viljanen, K.; Ruohonen, L.; Nakari-Setaelae, T. Engineering Aspergillus nidulans for heterologous ent-kaurene and gamma-terpinene production (2016), Appl. Microbiol. Biotechnol., 100, 6345-6359 .
[Toyomasu 2016] Toyomasu, T.; Miyamoto, K.; Shenton, M.R.; Sakai, A.; Sugawara, C.; Horie, K.; Kawaide, H.; Hasegawa, M.; Chuba, M.; Mitsuhashi, W.; Yamane, H.; Kurata, N.; Okada, K. Characterization and evolutionary analysis of ent-kaurene synthase like genes from the wild rice species Oryza rufipogon (2016), Biochem. Biophys. Res. Commun., 480, 402-408 .
[Jia 2016] Jia, M.; Peters, R.J. Extending a single residue switch for abbreviating catalysis in plant ent-kaurene synthases (2016), Front. Plant Sci., 7, 1765 .